Phosphatidylethanolamine biosynthesis in Chlorobium phaeobacteroides (strain DSM 266 / SMG 266 / 2430)

Class: Phospholipid metabolism

Sub-pathway: phosphatidylethanolamine from CDP-diacylglycerol
Step 2 of 2: Phosphatidylserine decarboxylase proenzyme, gene psd (Cpha266_0578), UniProt A1BE07, EC 4.1.1.65
  a 1,2-diacyl-sn-glycero-3-phospho-L-serine + H(+) = a 1,2-diacyl-sn-glycero-3-phosphoethanolamine + CO2 [RHEA:20828]
  Cofactors: pyruvate
  Location: Cell membrane; Peripheral membrane protein
  Function: Catalyzes the formation of phosphatidylethanolamine (PtdEtn) from phosphatidylserine (PtdSer).
  Evidence for the pathway: by sequence model
